dazomet
Caenorhabditis elegans, Comparative Toxicogenomics Database, MeSH C012864

Dazomet results in increased expression of mRNA:
- cyp-13A10, dhs-8, gst-12, gst-13, gst-14, gst-16, gst-21, gst-30, gst-31, gst-39, gst-4, gst-5, ugt-13, ugt-46 (PMID 23922869)
